Relations of Homo sapiens LINC01139 in Comparative Toxicogenomics Database, through Pathway Commons
Pathway Commons computed the links between genes from records about chemicals. Many just mean that two genes share a chemical or a treatment in the cited papers.

LINC01139 has its expression controlled by NOG [PMID 27188386].
LINC01139 is affected by cisplatin [PMID 27392435]; dorsomorphin [PMID 27188386]; phenylmercury acetate [PMID 26272509, 27188386]; valproic acid [PMID 27188386]; vorinostat [PMID 27188386].